Type: protein
Organism: Homo sapiens

Curated causal relations that act on it:
1. CLN8 (Protein CLN8) up-regulates the activity of [this protein] by binding.
  Evidence (PMID 30453012; Homo sapiens, HEK-293 cell): CLN8 interacts with ceramide binding proteins PP2A and I2PP2A. We showed that the phosphorylation levels of several substrates of PP2A, namely Akt, S6 kinase, and GSK3β, were decreased in CLN8 disease patient fibroblasts. This reduction can be reversed by inhibiting PP2A phosphatase activity with cantharidin, suggesting a higher PP2A activity in CLN8-deficient cells. The phosphorylation levels of PP2A substrates are decreased in the absence of CLN8.
2. PPP2R1A (Serine/threonine-protein phosphatase 2A 65 kDa regulatory subunit A alpha isoform) up-regulates [this protein] by binding.
  Evidence (PMID 16039140; Homo sapiens): Pr65/a acts as a scaffold protein for binding pp2ac and regulatory b subunits in a heterotrimeric holoenzyme
3. PPP2R1B (Serine/threonine-protein phosphatase 2A 65 kDa regulatory subunit A beta isoform) up-regulates the activity of [this protein] by binding.
  Evidence (PMID 19114990; Homo sapiens): Since B_ suppresses the association of the catalytic C and regulatory A subunits of protein phosphatase 2A [94], the B_ interaction with the receptor is expected to result in enhanced protein phosphatase 2A activity
4. PPP2R5C (Serine/threonine-protein phosphatase 2A 56 kDa regulatory subunit gamma isoform) up-regulates the activity of [this protein] by binding.
  Evidence (PMID 7592815; Homo sapiens): We have identified by two-hybrid interaction a new human gene family encoding PP2A B subunits. This family, denoted B56, contains three distinct genes, one of which is differentially spliced.
5. RACK1 (Small ribosomal subunit protein RACK1) up-regulates the activity of [this protein] by binding.
  Evidence (PMID 24726876; Homo sapiens): RACK1 Mediates the Formation of the IRF3-RACK1-PP2A Complex and Promotes the Dephosphorylation of IRF3.Here we report that IRF3 is deactivated via dephosphorylation mediated by the serine and threonine phosphatase PP2A and its adaptor protein RACK1. The PP2A-RACK1 complex negatively regulated the IRF3 pathway after LPS or poly(I:C) stimulation or Sendai virus (SeV) infection.
6. STRN (Striatin) up-regulates the activity of [this protein] by binding.
  Evidence (PMID 29802198; Mus musculus, neuron): The striatin family proteins interact with the structural (A) and catalytic (C) subunits of the protein phosphatase, PP2A, and are also termed the B‴ family of PP2A subunits (4). Within heterotrimeric PP2A complexes, striatins function as one of many regulatory B subunits thought to be responsible for substrate selection and localization of PP2A isoforms
7. STRN4 (Striatin-4) up-regulates the activity of [this protein] by binding.
  Evidence (PMID 29802198; Mus musculus, neuron): The striatin family proteins interact with the structural (A) and catalytic (C) subunits of the protein phosphatase, PP2A, and are also termed the B‴ family of PP2A subunits (4). Within heterotrimeric PP2A complexes, striatins function as one of many regulatory B subunits thought to be responsible for substrate selection and localization of PP2A isoforms
8. LCMT1 (Leucine carboxyl methyltransferase 1) up-regulates the activity of [this protein] by methylation at Leu309 (RRTPDYFl).
  Evidence (PMID 18394995; in vitro): Methylation of the carboxy-terminal Leu309 in a conserved TPDYFL309 motif of the C subunit has been shown to enhance the affinity of the PP2A core enzyme for some, but not all, regulatory subunits  The PP2A core enzyme was methylated by a PP2A-specific leucine carboxyl methyltransferase (LCMT1)
9. PCSK7 (Proprotein convertase subtilisin/kexin type 7) up-regulates [this protein] by phosphorylation.
  Evidence (PMID 11259586; Homo sapiens): This together with the rapid kinetics of pp1-pp2a activation following p38 activation suggests that pp1 and/or pp2a complexes are direct targets for p38-mediated phosphorylation
10. PLAAT3 (Phospholipase A and acyltransferase 3) down-regulates [this protein] (indirect).
  Evidence (PMID 17374643; Homo sapiens): The alpha-isoform of the regulatory subunit a of protein phosphatase 2a (pr65alpha) as a new interaction partner of hrsl3 / we demonstrate that hrsl3 binds to the endogenous pr65alpha, thereby partially sequestering the catalytic subunit pr36 from the pr65 protein complex, and inhibiting pp2a catalytic activity.
11. PPP2R2A (Serine/threonine-protein phosphatase 2A 55 kDa regulatory subunit B alpha isoform) down-regulates the activity of [this protein] by binding.
  Evidence (PMID 19114990; Homo sapiens): Since B_ suppresses the association of the catalytic C and regulatory A subunits of protein phosphatase 2A [94], the B_ interaction with the receptor is expected to result in enhanced protein phosphatase 2A activity
12. SET (Protein SET) down-regulates [this protein] by binding.
  Evidence (PMID 21806989; Homo sapiens): Here we report that both the amino terminal fragment (i(2ntf);aa 1-175) and the carboxy terminal fragment (i(2ctf);aa 176-277) of i(2)(pp2a) inhibit pp2a by binding to its catalytic subunit pp2ac
13. TLX1 (T-cell leukemia homeobox protein 1) down-regulates the activity of [this protein] by binding.
  Evidence (PMID 15897879; Homo sapiens, JURKAT cell; 2): HOX11 also inhibited PP2A serine/threonine phosphatase activity concomitant with stimulation of the AKT/PKB signaling cascade.
14. PPME1 (Protein phosphatase methylesterase 1) down-regulates the activity of [this protein] by demethylation at Leu309 (RRTPDYFl).
  Evidence (PMID 18394995; in vitro): Methylation of the carboxy-terminal Leu309 in a conserved TPDYFL309 motif of the C subunit has been shown to enhance the affinity of the PP2A core enzyme for some, but not all, regulatory subunits  Demethylation and negative regulation of PP2A is mediated by a PP2A-specific methylesterase PME-1, which is conserved from yeast to humans.
15. SRC (Proto-oncogene tyrosine-protein kinase Src) down-regulates [this protein] by phosphorylation at Tyr307 (VTRRTPDyFL).
  Evidence (PMID 23796501; Homo sapiens, neuron): We found that ?-Syn gene overexpression in sk-n-sh cells and primary neurons led to pp2a/c phosphorylation at y307, a known target of src kinase, and consequent phosphatase inhibition.
16. MPG (DNA-3-methyladenine glycosylase) destabilizes [this protein] by polyubiquitination.
  Evidence (PMID 25207814; in vitro): Here we report that MID1 catalyzes the in vitro ubiquitination of the catalytic subunit of PP2A (PP2Ac) in the absence of alpha4. In the presence of alpha4, the level of PP2Ac ubiquitination is reduced.The high molecular weight smear pattern was not as obvious, suggesting that domains within the C-terminal half of MID1 may contribute to the polyubiquitination of PP2Ac.
17. miR-183 (non-coding RNA) destabilizes [this protein] by post transcriptional regulation.
  Evidence (PMID 31694919; Homo sapiens, HEK-293 cell): We also found that the miR-183 cluster activates the IFN pathway and inhibits vesicular stomatitis virus infection by directly targeting several negative regulators of IRF3 and STAT1 activities, including protein phosphatase 2A ([this protein]) and tripartite motif-containing 27 (TRIM27).
18. MID1 (E3 ubiquitin-protein ligase MID1) destabilizes [this protein] by ubiquitination.
  Evidence (PMID 11685209; Homo sapiens, embryonic fibroblast): MID1, mutated in Opitz syndrome, encodes an ubiquitin ligase that targets phosphatase 2A for degradation
19. NOSIP (Nitric oxide synthase-interacting protein) destabilizes [this protein] by ubiquitination.
  Evidence (PMID 25546391; Mus musculus): NOSIP mediates the monoubiquitination of the PP2A catalytic subunit and the loss of NOSIP results in an increase in PP2A activity in craniofacial tissue in NOSIP knockout mice.

Regulated entity: PPP2CA
Identifier: P67775
Protein name: Serine/threonine-protein phosphatase 2A catalytic subunit alpha isoform